MNXR191747: reaction in the MetaNetX namespace

Reaction: gossypol (MNXM1108525) + a reduced two electron carrier (MNXM36) = 2 Hemigossypol (MNXM8698) + Acceptor (MNXM8975)
Not balanced or not checked.
Compounds:
- gossypol (MNXM1108525; chebi:28584), C30H30O8, charge 0, SMILES CC1=CC2=C(C(C)C)C(O)=C(O)C(C=O)=C2C(O)=C1C1=C(O)C2=C(C=C1C)C(C(C)C)=C(O)C(O)=C2C=O
- a reduced two electron carrier (MNXM36; metacycM:Donor-H2), H4*, charge 0, SMILES [H][*]([H])([H])[H]
- Hemigossypol (MNXM8698; chebi:5654), C15H16O4, charge 0, SMILES CC1=CC2=C(C(C)C)C(O)=C(O)C(C=O)=C2C(O)=C1
- Acceptor (MNXM8975; keggC:C00028)

The same reaction in each source database:
- ModelSEED rxn44316: 2 Hemigossypol + Acceptor = Gossypol + Donor-H2
